Operon: yjiHG-iadA
Species: Escherichia coli K-12 MG1655
Database: RegulonDB 14.5
Location: 4558354-4560680, reverse strand
Promoter sequences: the transcription start is the capital letter

Genes in order:
1. yjiH (b4330): uncharacterized protein YjiH
2. yjiG (b4329): Gate family protein YjiG
3. iadA (b4328): isoaspartyl dipeptidase

Transcription units:
- yjiH, yjiG, iadA. Weak evidence.
